# KDR-SRC complex

Organism: Homo sapiens
Source: CORUM
Cell line: HUVECs
Purification: anti bait coimmunoprecipitation; gst pull down
Reference: PMID 12509223

VEGF stimulation increases the ability of tyrosine phophorylated KDR (Flk-1) to interact with the SH3-SH2 domain of the cytoplasmic tyrosine kinase Src resulting in an increase of Src activity. Src preferentially associates with the KDR (Flk-1) rather than with Flt-1. This indicates, that c-Src plays an important role in the early steps of VEGF-mediated signaling (PMID: 12509223). Activation of c-Src is required for the production of nitric oxide and prostacyclin by endothelial cells (PMID: 10455194).

Subunits (2):
- SRC (SRC proto-oncogene, non-receptor tyrosine kinase): Proto-oncogene tyrosine-protein kinase Src
- KDR (kinase insert domain receptor): Vascular endothelial growth factor receptor 2

Synonyms: VEGFR2-SRC complex
Functions: cell surface receptor protein tyrosine kinase signaling pathway; positive regulation of prostaglandin secretion; cellular response to vascular endothelial growth factor stimulus; vascular endothelial growth factor signaling pathway; vascular endothelial growth factor binding; regulation of angiogenesis; vascular endothelial growth factor receptor signaling pathway
Drugs: The clinically approved drugs both, dasatinib and bosutinib, are Src/Abl kinase inhibitor drugs and induce anti-inflammatory macrophages by inhibiting the salt-inducible kinases (PMID: 24692691; 25351958). Dasatinib potently inhibits the proliferation of many Triple-negative breast cancer (TNBC) cell lines. Bosutinib reduced the efficacy of Dasatinib in triple-negative breast cancer cell lines (PMID: 24692691).
